# probable ATP-binding component of ABC transporter (PA4037)

Organism: Pseudomonas aeruginosa PAO1
Location: Cytoplasmic
Specific function: ATPase activity, ATP binding

## Gene Ontology
Function: ATPase activity; ATP binding